8-demethyl-8-(2,3-dimethoxy-alpha-L-rhamnosyl)tetracenomycin-C 4'-O-methyltransferase
EC 2.1.1.307
Class: Transferases > Transferring one-carbon groups > Methyltransferases
Systematic name: S-adenosyl-L-methionine:8-demethyl-8-(2,3-di-O-methoxy-alpha-L-rhamnosyl)tetracenomycin-C 4'-O-methyltransferase
Also called: ElmMIII

[Reaction]
* S-adenosyl-L-methionine + 8-demethyl-8-(2,3-di-O-methyl-alpha-L-rhamnosyl)tetracenomycin C = S-adenosyl-L-homocysteine + 8-demethyl-8-(2,3,4-tri-O-methyl-alpha-L-rhamnosyl)tetracenomycin C

[Reactions in KEGG]
* S-Adenosyl-L-methionine + 8-Demethyl-8-(2,3-di-O-methyl-alpha-L-rhamnosyl)tetracenomycin C <=> S-Adenosyl-L-homocysteine + 8-Demethyl-8-(2,3,4-tri-O-methyl-alpha-L-rhamnosyl)tetracenomycin C (R10958)

[Substrates]
* S-adenosyl-L-methionine; 8-demethyl-8-(2,3-di-O-methyl-alpha-L-rhamnosyl)tetracenomycin C

[Products]
* S-adenosyl-L-homocysteine; 8-demethyl-8-(2,3,4-tri-O-methyl-alpha-L-rhamnosyl)tetracenomycin C

[Pathways]
* Biosynthesis of type II polyketide products (map01057)
* Metabolic pathways (map01100)
* Biosynthesis of secondary metabolites (map01110)

[Comment]
* The enzyme from the bacterium Streptomyces olivaceus is involved in the biosynthesis of the polyketide elloramycin.

[Orthologs]
* 8-demethyl-8-(2,3-dimethoxy-alpha-L-rhamnosyl)tetracenomycin-C 4'-O-methyltransferase (elmMIII, K19569)

[History]
* EC 2.1.1.307 created 2014

[References]
* Patallo EP et al. Deoxysugar methylation during biosynthesis of the antitumor polyketide elloramycin by Streptomyces olivaceus. Characterization of three methyltransferase genes. J Biol Chem 276:18765-74 (2001) PMID:11376004
